RHEA:40691: pentadecan-1-ol + 1-hexadecanoylglycerone 3-phosphate = 1-O-pentadecylglycerone 3-phosphate + hexadecanoate + H(+)

Left side:
- pentadecan-1-ol: CHEBI:77468; formula C15H32O, charge 0; SMILES CCCCCCCCCCCCCCCO
- 1-hexadecanoylglycerone 3-phosphate [1-palmitoylglycerone 3-phosphate(2−)]: CHEBI:58303; formula C19H35O7P, charge -2; SMILES CCCCCCCCCCCCCCCC(=O)OCC(=O)COP(=O)([O-])[O-]
Right side:
- 1-O-pentadecylglycerone 3-phosphate [1-pentadecylglycerone 3-phosphate(2−)]: CHEBI:77469; formula C18H35O6P, charge -2; SMILES CCCCCCCCCCCCCCCOCC(=O)COP(=O)([O-])[O-]
- hexadecanoate: CHEBI:7896; formula C16H31O2, charge -1; SMILES CCCCCCCCCCCCCCCC(=O)[O-]
- H(+) [hydron]: CHEBI:15378; formula H, charge 1; SMILES [H+]
Reaction SMILES (left to right): CCCCCCCCCCCCCCCO.CCCCCCCCCCCCCCCC(=O)OCC(=O)COP(=O)([O-])[O-]>>CCCCCCCCCCCCCCCOCC(=O)COP(=O)([O-])[O-].CCCCCCCCCCCCCCCC(=O)[O-].[H+]
Status: approved, chemically balanced.

Literature: PMID:7030211
